Saccharomyces cerevisiae S288C: enzymatic reactions outside pathways, EC 7.1

Source: YeastPathways

Reactions:
- ubiquinol-6 + 2 oxidized c-type cytochrome [out] => 2 H+ [out] + ubiquinone-6 + 2 reduced c-type cytochrome [out] (EC 7.1.1.8; RXN3O-9961)
   enzyme: quinol—cytochrome-c reductase, encoded by QCR10 (YHR001W-A) + QCR9 (YGR183C) + QCR8 (YJL166W) + QCR7 (YDR529C) + QCR6 (YFR033C) + QCR2 (YPR191W) + COR1 (YBL045C) + CYT1 (YOR065W) + RIP1 (YEL024W) + COB (Q0105); evidence: experimental, PMID 6282857
- oxygen [in] + 8 H+ [in] + 4 reduced c-type cytochrome [out] => 4 H+ [out] + 2 H2O [in] + 4 oxidized c-type cytochrome [out] (EC 7.1.1.9; CYTOCHROME-C-OXIDASE-RXN)
   enzyme: cytochrome c oxidase, encoded by COX13 (YGL191W) + COX12 (YLR038C) + COX9 (YDL067C) + COX8 (YLR395C) + COX7 (YMR256C) + COX6 (YHR051W) + COX5A (YNL052W) + COX4 (YGL187C) + COX3 (Q0275) + COX2 (Q0250) + COX1 (Q0045); evidence: experimental, PMID 21925484, 1665335, 7851399
- a ubiquinol + 2 oxidized c-type cytochrome [out] => 2 H+ [out] + a ubiquinone + 2 reduced c-type cytochrome [out] (EC 7.1.1.8; 1.10.2.2-RXN)
   enzyme: quinol—cytochrome-c reductase, encoded by QCR10 (YHR001W-A) + QCR9 (YGR183C) + QCR8 (YJL166W) + QCR7 (YDR529C) + QCR6 (YFR033C) + QCR2 (YPR191W) + COR1 (YBL045C) + CYT1 (YOR065W) + RIP1 (YEL024W) + COB (Q0105); evidence: experimental, PMID 6282857
